Simvastatin
Organism: Homo sapiens

Receptors in cell-cell communication lists:
ABCB1 (ATP-dependent translocase ABCB1): listed by MetaLinksDB; metabolite activation; score 955
BMPR2 (Bone morphogenetic protein receptor type-2): listed by MetaLinksDB; metabolite activation; score 938
ITGB2 (Integrin beta-2): listed by MetaLinksDB; metabolite binding; score 800
NR1I2 (Nuclear receptor subfamily 1 group I member 2): listed by MetaLinksDB; metabolite activation; score 752
NR1I3 (Nuclear receptor subfamily 1 group I member 3): listed by MetaLinksDB; metabolite activation; score 700
SLC6A4 (Sodium-dependent serotonin transporter): listed by MetaLinksDB; metabolite activation; score 700
SLCO1B1 (Solute carrier organic anion transporter family member 1B1): listed by MetaLinksDB; metabolite inhibition; score 859